Reaction: tetradecanoyl-CoA + acyl carrier protein = CoA + myristoyl-[acyl-carrier protein]
Not balanced or not checked.
Compounds:
- tetradecanoyl-CoA (MNXM1104283; chebi:57385), C35H58N7O17P3S, charge -4, SMILES CCCCCCCCCCCCCC(=O)SCCNC(=O)CCNC(=O)[C@H](O)C(C)(C)COP(=O)([O-])OP(=O)([O-])OC[C@H]1O[C@@H](N2C=NC3=C2N=CN=C3N)[C@H](O)[C@@H]1OP(=O)([O-])[O-]
- acyl carrier protein (named as in the source reaction)
- CoA (MNXM727276; chebi:57287), C21H32N7O16P3S, charge -4, SMILES CC(C)(COP(=O)([O-])OP(=O)([O-])OC[C@H]1O[C@@H](N2C=NC3=C2N=CN=C3N)[C@H](O)[C@@H]1OP(=O)([O-])[O-])[C@@H](O)C(=O)NCCC(=O)NCCS
- myristoyl-[acyl-carrier protein] (MNXM728548; chebi:50651), C14H27OS*, charge 0, SMILES [*]SC(=O)CCCCCCCCCCCCC

The same reaction in each source database:
- BiGG: Acyl carrier protein + Tetradecanoyl-CoA (n-C14:0CoA) = Coenzyme A + Myristoyl-ACP (n-C14:0ACP)

Names: Tetradecanoyl-ACP acyl-carrier-protein transferase

Source identifiers: BiGG TDACPT
MetaNetX MNXR162920
